Caption: Anabolic reaction sequences in chloroplasts (A,B) and root plastids (C,D) of wild-type (A,C) and cue1 mutant plants (B,D). In chloroplasts (A,B) CO2 is assimilated in the reductive pentose phosphate pathway (RPPP; Calvin-Benson cycle) via ribulose 1,5-bisphosphate carboxylase/oxygenase (RubisCO;1). Its product, 3-PGA, is then converted to triose phosphates (TP) via the subsequent action of phosphoglycerate kinase and NADP glyceraldehydes 3-phosphate dehydrogenase (PGK/NADP-GAPDH; 2). TPs are exported via the TPT in counter exchange with inorganic phosphate (Pi) and subjected to Suc biosynthesis in the cytosol. Suc is the main transport sugar that is exported to the sinks via the phloem. In chloroplast glycolysis, 3-PGA can only be metabolized to 2-PGA via phosphoglycerate mutase (PGyM; 3), but not further to PEP. Under defined conditions, it can also enter the phospho-serine pathway of Ser biosynthesis. In leaves Ser is, however, mainly produced by photorespiration (PR) or is imported from non-green tissues, such as roots. TPs in the cytosol can undergo the glycolytic conversion to 3-PGA, involving PGK/NAD-GAPDH (5), and further to 2-PGA and PEP by the subsequent action of cytosolic PGyM (6) and enolase (ENO2; 7). PEP has to be imported to the stroma via PPT1 or PPT2 in counter exchange with either 2-PGA or Pi. The latter derive, for instance, from the shikimate pathway, where PEP and erythrose 4-phosphate (E-4-P) serve as precursors. End products of the shikimate pathway are the aromatic amino acids (AAA) Phe and Tyr, which are synthesized from the intermediate chorismate, and Trp, which is synthesized from anthranilate as well as phosphoribosyl pyrophosphate (PRPP) and Ser. AAA are exported via amino acid transporters (AAT). PEP can be further metabolized by plastidial (4) or cytosolic (8) pyruvate kinase (PK) yielding pyruvate. Outside the chloroplasts pyruvate is subjected to mitochondrial respiration. In the chloroplast stroma pyruvate can enter de novo fatty acid biosynthesis, the production of the branched-chain amino acids Leu and Val as well as the MEP pathway of isoprenoid biosynthesis. The third branched-chain amino acid Ile uses Thr as a precursor. In contrast to wild-type chloroplasts (A), chloroplasts from cue1 (B) suffer from a limitation in PEP provision and processes like the production of AAA via the shikimate pathway are impaired (green background) and thus rely on PEP supply by PPT2. Anabolic sequences with pyruvate as precursor would probably be less affected (light blue-green background) as pyruvate might also be supplied by pyruvate transporters (PyrT). In roots (C,D) reducing power and metabolic intermediates are provided by the oxidative pentose phosphate pathway (OPPP) with Glc6P as precursor and TP as end products. Cytosolic Glc6P deriving from the degradation of imported sucrose is provided to the plastid by the GPT in counter exchange with either TP or Pi. Glc6P can be converted to Fru6P by plastidial or cytosolic phosphoglucose isomerise (PGI; 9, 14), activated to Fru1,6P2 by phosphofructokinase (PFK; 10, 15), and cleaved by aldolase (11, 16) to TP, which are subsequently converted to 3-PGA, 2-PGA, and PEP by plastidial or cytosolic PGK/NAD-GAPDH (5, 12), PGyM (3, 6), and ENO (7, 13). Note that in root plastids ENO1 is present. The fate of PEP in plastidial and cytosolic metabolism of roots is similar as in leaves. However, a blocked PEP transport across the envelope of root plastids due to a knockout of PPT1 cannot be compensated by PPT2 (D), and would lead to an increased production rather than a depletion of products deriving from PEP and pyruvate (light red background). It is likely that processes like the OPPP or the phospho-serine pathway are also increased by feedback regulatory mechanisms.
Paper: Reticulate leaves and stunted roots are independent phenotypes pointing at opposite roles of the phosphoenolpyruvate/phosphate translocator defective in cue1 in the plastids of both organs. Pia Staehr, et al. Front Plant Sci. 2014;5:126. PMC3986533, F13
Pathway figure: Anabolic reaction sequences in chloroplasts (A,B) and root plastids (C,D) of wild-type (A,C) and cue1 mutant plants (B,D)
